Pathway: glycogen biosynthesis
Organism: Shigella sonnei (strain Ss046)

Class: Glycan biosynthesis

Member: Glycogen synthase, gene glgA (SSON_3669), UniProt Q3YW96, EC 2.4.1.21
  [(1->4)-alpha-D-glucosyl](n) + ADP-alpha-D-glucose = [(1->4)-alpha-D-glucosyl](n+1) + ADP + H(+) [RHEA:18189]
  Function: Synthesizes alpha-1,4-glucan chains using ADP-glucose.
  Evidence for the pathway: by sequence model
Member: 1,4-alpha-glucan branching enzyme GlgB, gene glgB (SSON_3672), UniProt Q3YW93, EC 2.4.1.18
  Transfers a segment of a (1->4)-alpha-D-glucan chain to a primary hydroxy group in a similar glucan chain.
  Evidence for the pathway: by sequence model
Member: Glucose-1-phosphate adenylyltransferase, gene glgC (SSON_3670), UniProt Q3YW95, EC 2.7.7.27
  alpha-D-glucose 1-phosphate + ATP + H(+) = ADP-alpha-D-glucose + diphosphate [RHEA:12120]
  Regulation: Allosterically activated by fructose-1,6-bisphosphate (F16BP) and inhibited by AMP.
  Evidence for the pathway: by sequence model
